nickel carbonate
organism not stated, Comparative Toxicogenomics Database, MeSH C030989

Interactions in context:
- CAT protein results in decreased susceptibility to nickel carbonate (PMID 16099703)
